Text mining of the figure suggests these Homo sapiens genes: CDK4, FLT3, CCND2, CCND1, CCND3, CDK6, MKKS, CDKN2B, CDKN2A, FYN, LYN, HCK, FGR, GSK3B, MTOR, SP1, AR, STAT3, FOXM1, DNMT1, ATM, PRMT5, FZR1, SMAD3, PML, BRCA2, MDM2, E2F1, RAD51, SMAD4, CCNE2, CCNE1

Caption: The CDK4/6-cyclin D1 complex in tumourigenesis. A schematic overview of the mechanisms leading to CDK4/6-cyclin D1 hyperactivation in cancer cells and the role of this complex during tumourigenesis. Both genetic alterations and mitogenic signalling pathways contribute to the increased reliance of cancer cells on the CDK4/6-cyclin D1 axis. Upon activation, this complex regulates key oncogenic processes, including cell proliferation, metastasis, and angiogenesis
Paper: Cell-cycle targeted cancer therapy: clinical advances, biological gaps, and the emergence of selective CDK4 inhibitors. Ava Safaroghli-azar, et al. J Hematol Oncol. 2026;19(NA). PMC13188447, F5
Pathway figure: CDK4/6-cyclin D1 complex in tumourigenesis
